PDXDC1 (pyridoxal-dependent decarboxylase domain containing 1)
Signalling relations curated in SPIKE. Organism: Homo sapiens.

Upstream: ATM regulates (effect not stated) PDXDC1 by phosphorylation [Matsuoka 2007, PMID 17525332]
Interacts with: GIPC1 (IP) [PMID 17353931]; SIL1 (IP) [PMID 17353931]; SPHKAP (IP) [PMID 17353931]; PTP4A3 (IP) [PMID 17353931]; PHB2 (IP) [PMID 17353931]; PHLDA3 (IP) [PMID 17353931]; GSTK1 (IP) [PMID 17353931]